MNXR181947: aldehyde dehydrogenase [NAD(P)+]

Reaction: (11Z, 13E)-icosa-11,13-dienoate + NADPH = NADP(+) + isopimara-7,15-dienal + H2O
Not balanced or not checked.
Compounds:
- (11Z, 13E)-icosa-11,13-dienoate (MNXM30428; metacycM:CPD-9843), C20H35O2, charge -1, SMILES CCCCCC/C=C/C=C\CCCCCCCCCC(=O)[O-]
- NADPH (MNXM738702; chebi:57783), C21H26N7O17P3, charge -4, SMILES NC(=O)C1=CN([C@@H]2O[C@H](COP(=O)([O-])OP(=O)([O-])OC[C@H]3O[C@@H](N4C=NC5=C4N=CN=C5N)[C@H](OP(=O)([O-])[O-])[C@@H]3O)[C@@H](O)[C@H]2O)C=CC1
- NADP(+) (MNXM5; chebi:58349), C21H25N7O17P3, charge -3, SMILES NC(=O)C1=CC=C[N+]([C@@H]2O[C@H](COP(=O)([O-])OP(=O)([O-])OC[C@H]3O[C@@H](N4C=NC5=C4N=CN=C5N)[C@H](OP(=O)([O-])[O-])[C@@H]3O)[C@@H](O)[C@H]2O)=C1
- isopimara-7,15-dienal (MNXM734844; chebi:52485), C20H30O, charge 0, SMILES C=C[C@@]1(C)CC[C@H]2C(=CC[C@@H]3[C@]2(C)CCC[C@@]3(C)C=O)C1
- H2O (WATER; mnx:WATER), H2O, charge 0, SMILES [H]O[H]
EC numbers: 1.2.1.5 (aldehyde dehydrogenase [NAD(P)(+)])

The same reaction in each source database:
- ModelSEED rxn36637 (aldehyde dehydrogenase [NAD(P)+]; ALDEHYDE-DEHYDROGENASE-NADORNOP+-RXN.c.metaexp.CPD-8728_CPD-9843_NADP_NADPH; ALDH; aldehyde:NAD(P)+ oxidoreductase): H2O + NADP + 4 H+ + Isopimaradienal = NADPH + (11Z,13E)-eicosadienoate
